Organism: Homarus gammarus (European lobster) (Homarus vulgaris)

Sub-pathway: pyruvate from D-glyceraldehyde 3-phosphate
Step 4 of 5: Enolase, UniProt P56252, EC 4.2.1.11
  (2R)-2-phosphoglycerate = phosphoenolpyruvate + H2O [RHEA:10164]
  Cofactors: Mg(2+)
  Regulation: Inhibited by 2-phosphoglycolic acid (PubMed:7547999).
  Location: Cytoplasm

Pathway: glycolysis (carbohydrate degradation) in Homarus gammarus (European lobster) (Homarus vulgaris).
